Relations of Homo sapiens DNAJA4 in Comparative Toxicogenomics Database, through Pathway Commons
Pathway Commons computed the links between genes from records about chemicals. Many just mean that two genes share a chemical or a treatment in the cited papers.

DNAJA4 has its expression controlled by ESR2 [PMID 20404318]; INS [PMID 28628672]; PIK3CA [PMID 20453058].
DNAJA4 has its state changed by ABCC1 [PMID 12018890, 23052202, 26598702]; AQP9 [PMID 15336539, 16968895, 19100828, 23563754, 25953102, 26598702]; CSF3 [PMID 22940758, 26598702]; SLC2A1 [PMID 17064664, 26598702].
DNAJA4 is affected by 17beta-estradiol [PMID 20404318]; 2-palmitoylglycerol [PMID 37199045]; 3-isobutyl-1-methyl-7H-xanthine [PMID 28628672]; 5-aza-2'-deoxycytidine [PMID 21856257]; Arsenic Trioxide [PMID 26598702]; CGP 52608 [PMID 28238834]; Copper [PMID 20971185, 24690739, 25167922]; Lactic Acid [PMID 30851411]; Licochalcone B [PMID 33647349]; Silver [PMID 28959546]; Zinc deficiency [PMID 22171008]; acrylamide [PMID 28959563, 32763439]; aflatoxin B1 [PMID 30157460]; amphotericin B [PMID 28534445]; benzo[a]pyrene [PMID 27901495, 30157460]; bisphenol A [PMID 25181051, 28628672, 31715268, 32145629]; bisphenol F [PMID 28628672]; cadmium atom [PMID 21120746, 23369406]; chloropicrin [PMID 26352163]; copper(II) oxide [PMID 22077320]; dexamethasone [PMID 28628672]; dimethylarsinous acid [PMID 23487506]; disulfiram [PMID 24690739]; doxorubicin [PMID 29803840]; formaldehyde [PMID 20655997].
DNAJA4 is affected by indometacin [PMID 28628672]; methylisothiazolinone [PMID 31629900]; methylmercury chloride [PMID 28001369]; naphthoquinone [PMID 23811387]; nickel sulfate [PMID 22714537]; niclosamide [PMID 36318118]; organoselenium compound [PMID 25167922]; paracetamol [PMID 17202762, 21420995, 33387578]; silicon dioxide [PMID 23806026, 25895662]; silver molecular entity [PMID 29703973]; sodium arsenite [PMID 22714537]; sunitinib [PMID 31533062]; triclosan [PMID 30510588]; tris(2-butoxyethyl) phosphate [PMID 29024780]; valproic acid [PMID 21318169, 25979313, 29154799]; zinc oxide [PMID 21769377].
DNAJA4 is in a complex with RORA.